Reaction: NAD+ + 6-deoxy-L-Mannitol <-> Unknown + NADH + H+ (SABIO-RK)

Ovis aries: L-iditol 2-dehydrogenase (EC 1.1.1.14), SORD (P07846). Source: Substrate specificity of sheep liver sorbitol dehydrogenase (PMID 9461546).
  - NAD+ + 6-deoxy-L-Mannitol => Unknown + NADH + H+; tissue liver; pH 9.9, 23.5 °C; kcat/Km(6-deoxy-L-Mannitol) 1.1e+04 M^-1 s^-1, Km(6-deoxy-L-Mannitol) 0.0038 M, concentration(6-deoxy-L-Mannitol) 0.00076 to 0.019 M, kcat 0.04 s^-1, concentration(NAD+) 0.001 M